Organism: Corynebacterium efficiens (strain DSM 44549 / YS-314 / AJ 12310 / JCM 11189 / NBRC 100395)

Member: Elongation factor P, gene efp (CE1737), UniProt Q8FT34
  Location: Cytoplasm
  Function: Involved in peptide bond synthesis. Stimulates efficient translation and peptide-bond synthesis on native or reconstituted 70S ribosomes in vitro. Probably functions indirectly by altering the affinity of the ribosome for aminoacyl-tRNA, thus increasing their reactivity as acceptors for peptidyl transferase.
  Evidence for the pathway: by sequence model

Pathway: polypeptide chain elongation (protein biosynthesis) in Corynebacterium efficiens (strain DSM 44549 / YS-314 / AJ 12310 / JCM 11189 / NBRC 100395).
